Pantetheine
Salmo salar, Comparative Toxicogenomics Database, MeSH D010204

Effects on cell and tissue processes:
- [Glyphosate results in decreased regulation of cellular metabolic process] which results in decreased abundance of Pantetheine, in Hepatocytes (PMID 35429611)
